A proposed working model showing the involvement of DUSPs in pathways of proteostasis that contribute to neurodegeneration
Critical Roles of Dual-Specificity Phosphatases in Neuronal Proteostasis and Neurological Diseases. Noopur Bhore, et al. Int J Mol Sci. 2017 Sep;18(9):1963. PMC5618612, F3

A proposed working model showing the involvement of DUSPs in pathways of proteostasis that contribute to neurodegeneration. A simplified version of proteostasis is represented under three central themes—protein biogenesis, protein quality control processes, and protein degradation. In this article, we highlight the role of DUSPs in protein quality control and breakdown, with respect to neurological disorders. Protein translation, folding, and transport occur largely within the endoplasmic reticulum (ER). An increased load of misfolded proteins in the ER evokes the ER stress response, and several DUSPs have been shown to participate in this pathway of proteostasis. Next, protein aggregates are the by-products of accumulated misfolded proteins and represent the hallmarks of many neurodegenerative diseases. DUSPs participate in phosphorylation-dependent modulation of protein aggregation mostly by regulating MAPK and related signaling pathways. Reactive oxygen species (ROS) production is often triggered in response to protein aggregates and results in oxidative stress. DUSPs participate in the oxidative stress response (OxR), and may have protective or aggravating roles, depending on the phosphatase. Further, DUSPs have a confirmed involvement in the heat shock response (HSR) pathway by either self-modulation or by direct interaction with the heat shock proteins/molecular chaperones. Heat shock proteins assist misfolded and aggregated proteins to refold and attain their native conformation. Proteins which fail to refold even after assistance from the heat shock response pathway, may then be degraded (indicated by dotted arrow). Finally, autophagy is the major degradation route for toxic-protein aggregates, and is known to be influenced by some DUSPs. When individual cells become overwhelmed by proteotoxic stress, they may enter apoptosis. The initiation of the apoptotic cascade is also known to be influenced by certain DUSPs.

Text mining of the figure suggests these Homo sapiens genes: DUSP6, DUSP5, DUSP1, DUSP4, DUSP3, DUSP2
